Mild drought

Organism: Oryza sativa
Source: Plant Reactome R-OSA-9928970

Parent pathway: Flowering under drought stress
Child pathways:
- Drought escape (DE) via ABA-dependent pathway
- Drought escape (DE) via ABA-independent pathway

Genes (sub-pathways included) (13): BZIP23, EHD1, EHD2, GHD7, GI, HD1, HD3A, HD3B, MADS50, PHYB, PRR1, PRR37, RFT1